# LACR_0766 - Streptococcaceae

Organism: Streptococcaceae
Source: RegPrecise 3
Regulator type: Transcription factor
Regulation mode: repressor
Genomes: Lactococcus lactis subsp. cremoris SK11 (6 genes); Streptococcus dysgalactiae subsp. equisimilis GGS_124 (5 genes)
Most common sites: AGAGTTTAACGTTAAACTAA, TAGGTTTATCGTTAAACTAT, TCGGTTTAACGATAAACTAA

Regulated gene orthologs, most conserved first:
- LACR_0761 (Predicted polysaccharide ABC transporter, permease protein 1): 2 of 2 genomes (LACR_0761, SDEG_1903)
- LACR_0762 (Predicted polysaccharide ABC transporter, permease protein 2): 2 of 2 genomes (LACR_0762, SDEG_1902)
- LACR_0763 (Predicted polysaccharide ABC transporter, substrate-binding protein): 2 of 2 genomes (LACR_0763, SDEG_1900)
- LACR_0764 (Predicted integral membrane protein): 2 of 2 genomes (LACR_0764, SDEG_1901)
- LACR_0766 (Predicted sugar utilization transcriptional regulator, LacI family): 2 of 2 genomes (LACR_0766, SDEG_1904)
- LACR_0765 (Predicted maltodextrin glucosidase (EC 3.2.1.20)): 1 of 2 genomes (LACR_0765)

Biological process: Sugar utilization
Regulator family: LacI
